Molecular basis of drug resistance in cancer
Artificial intelligence (AI) and big data in cancer and precision oncology. Zodwa Dlamini, et al. Comput Struct Biotechnol J. 2020;18:2300-2311. PMC7490765, F5

Molecular basis of drug resistance in cancer. (A) Estrogen receptor positive breast cancers. Mutated estrogen receptor 1 (ESR1) has altered ligand-binding domains leading to alterations in PI3K/mTOR signalling pathways. (B) Drug resistance in ovarian cancer results from mutations or modified gene expression in the molecular pathways responsible for DNA repair process, p53 pathway, the P-glycoprotein and multi drug resistance-associated protein. Image .

Text mining of the figure suggests these Homo sapiens genes: SRC, BCAR3, ATM, ATR, MTOR, IGF1, EGFR
